Target: OR4N4
Organism: Homo sapiens
Identifier: Q8N0Y3
Protein name: Olfactory receptor 4N4

Regulation collected from pathway and interaction resources:
1. E2F4 (Transcription factor E2F4) regulates transcription of OR4N4 [HTRIdb; PMID 17531812]

Intercellular roles and location: cell surface, plasma membrane, receptor, transmembrane